Pathway figure: Kynurenine Pathway—An Underestimated Factor Modulating Innate Immunity in Sepsis-Induced Acute Kidney Injury?
Paper: Kynurenine Pathway—An Underestimated Factor Modulating Innate Immunity in Sepsis-Induced Acute Kidney Injury?. Anna Krupa, et al. Cells. 2022 Aug;11(16):2604. PMC9406744, F2
Automatic matches of the figure's words to Mus musculus gene names (unchecked): 1T, Ahr, Stat3

Caption: The proposed role of tryptophan (TRP) metabolism by the kynurenine pathway (KP) in the leading cells of innate immunity during the generation of immunosuppression/immunoparalysis during sepsis. DCs and macrophages belong to the APCs that mediate the cellular immune response by processing and presenting antigens for recognition by particular subsets of T cells. The activation of IDO1 and IDO2 in APCs initiates the metabolism of TRP via the kynurenine pathway, resulting in depletion of TRP and accumulation of kynurenine (KYN) in the immune cells’ environment. KYN, through AhR activation, can affect the different intracellular signalling pathways in DCs and macrophages, increasing the anti-inflammatory response and parallelly decreasing the proinflammatory response of these cells. Depletion of TRP and proinflammatory cytokines (IL-6, TNF-α), which is associated with the generation of KYN and anti-inflammatory cytokines, like TGF-β, creates an environment conducive to the origination of immunotolerogenic Tregs with a simultaneously reduced number and function of Th17, cytotoxic CD4+ and CD8+ T cells, leading to an overall impairment of immune functions and immunosuppression development. Abbreviations: DCs—dendritic cells; APCs—antygen presenting cells; IDO1—indoleamine 2,3-dioxygenase 1; IDO2—indoleamine 2,3-dioxygenase 2; KYN—kynurenine; AhR—aryl hydrocarbon receptor; NF-κB—the nuclear factor NF-kappaB; STAT3—the signal transducer and activator of transcription 3; IL-6—interleukin-6; TNF-α—tumor necrosis factor alpha; TGF-β—transforming growth factor-beta; Tregs—regulatory T cells; Th17—T helper 17.
